A biochemical reaction

[Equation]
dCTP + 2 H2O <=> dUMP + Diphosphate + Ammonia

[Compounds]
- H2O (C00001, H2O)
- Diphosphate (C00013, H4P2O7)
- Ammonia (C00014, NH3)
- dUMP (C00365, C9H13N2O8P)
- dCTP (C00458, C9H16N3O13P3)

[Substrate-product pairs]
- dUMP / dCTP (RC01825)

[Pathways]
- Pyrimidine metabolism (map00240)
- Metabolic pathways (map01100)
- Nucleotide metabolism (map01232)

This reaction is dCTP aminohydrolase (dUMP-forming).
KEGG reaction R07307

[Enzymes]
- dCTP deaminase (dUMP-forming) (EC 3.5.4.30)

[Orthologs]
- dCTP deaminase (dUMP-forming) (dcd, K09887)

[Cross-references]
- RHEA: 19208
